Candidate Drosophila melanogaster genes, from OCR of the figure and alias matching: te, del, rhi, aub, AGO3
Candidate Mus musculus genes, from OCR of the figure and alias matching: Setdb1, te, Ago3

Caption: piRNA and KRAB-ZFPs: two host systems that recognize and silence TEs. (A) The piRNA pathway in D. melanogaster. Mature piRNAs re-enter the nucleus to perform transcriptional gene silencing (TGS) or participate in the ping-pong cycle to perform posttranscriptional gene silencing (PTGS) of TEs. (Rhi) Rhino; (Del) Deadlock; (Aub) Aubergine; (Ago3) Argonaute 3. (B) The KRAB-ZFP pathway in tetrapods (see the text). (NURD) Nucleosome remodeling deacetylase; (HDAC) histone deacetylase; (DNMTs) DNA methyltransferases.
Paper: Host–transposon interactions: conflict, cooperation, and cooption. Rachel L Cosby, et al. Genes Dev. 2019 Sep 1;33(17-18):1098-1116. PMC6719617, F1
Pathway figure: piRNA and KRAB-ZFPs: two host systems that recognize and silence TEs
